MNXR194922: phosphoenolpyruvate--glycerone phosphotransferase

Reaction: glyceraldehyde 3-phosphate (MNXM1372044) + pyruvate (MNXM23) = 2 H(+) (MNXM1) + phosphoenolpyruvate (MNXM73) + glyceraldehyde (MNXM8672)
Mass and charge balanced.
Compounds:
- glyceraldehyde 3-phosphate (MNXM1372044; chebi:17138), C3H7O6P, charge 0, SMILES O=CC(O)COP(=O)(O)O
- pyruvate (MNXM23; chebi:15361), C3H3O3, charge -1, SMILES CC(=O)C(=O)[O-]
- H(+) (MNXM1; mnx:PROTON), H, charge 1, SMILES [H+]
- phosphoenolpyruvate (MNXM73; chebi:58702), C3H2O6P, charge -3, SMILES C=C(OP(=O)([O-])[O-])C(=O)[O-]
- glyceraldehyde (MNXM8672; chebi:5445), C3H6O3, charge 0, SMILES O=CC(O)CO
EC numbers: 2.7.1.121 (phosphoenolpyruvate--glycerone phosphotransferase)

The same reaction in each source database:
- SABIO-RK 15483: Phosphoenolpyruvate + Glyceraldehyde = Pyruvate + Glyceraldehyde 3-phosphate
